Regulon: HrcA regulon
Species: Chlamydophila caviae GPIC
Database: RegPrecise 3
Biological process: Heat shock response
Effector: Heat shock
Regulator family: HrcA
Regulator locus tag: CCA00243
Regulog: HrcA - Chlamydiales
Regulator type: Transcription factor
Regulation mode: repressor
Size: 5 genes in 2 operons
Method: comparative genomics reconstruction; positions are relative to the first gene's start codon

Regulated operons:
Operon hcrA-grpE-dnaK
  Site: TTAGCATTCTTTAGAATCGAGTGCTAA at -101 (score 6.8)
  hcrA (CCA00243): Heat shock response transcriptional regulator HrcA, HrcA family
  grpE (CCA00242): Heat shock protein GrpE
  dnaK (CCA00241): Chaperone protein DnaK
Operon groS-groL
  Site: GTAGCACTTGATATTATTAAGTGCTAA at -116 (score 7.1)
  groS (CCA00642): Heat shock protein 60 family co-chaperone GroES
  groL (CCA00643): Heat shock protein 60 family chaperone GroEL
